KLHL24: innate immunity interactions
Curated in InnateDB. Organism: Homo sapiens.

CUL3 physically associates with KLHL24 (physical association). anti tag coimmunoprecipitation, epithelial cell, embryonic kidney cell line, PMID 21145461